Organism: Mus musculus
Source: CORUM 5.0

Subunits:
- Arrb1
- Ednra
- Gnaq
- Yes1

Complex: Arrb1-Ednra-Gnaq-Yes1 complex